Arteglasin A
KEGG compound C09303

Properties:
* Formula: C17H20O5
* Exact mass: 304.1311
* Mol weight: 304.34

Classification:
* Phytochemical compounds > Terpenoids > Sesquiterpenoids (C15) > Guaianolide

Cross-references:
* CAS: 33204-39-6
* PubChem: 11494
* KNApSAcK: C00003219
* NIKKAJI: J19.227I
